Relations of Homo sapiens NHERF2 in PhosphoSitePlus, through Pathway Commons

NHERF2 has its phosphorylation controlled by ARAF [PMID 23186163, 23312004, 24719451, 25159151, 26251448, 26310448 and 1 more].